One subsystem of Published model mus_musculus, a genome-scale metabolic model of an organism that the file does not name: 11 reactions.
The model file names no subsystems; reactions are grouped by the subsystem or pathway that their identifiers have in BiGG, VMH, KEGG or MetaCyc, so a group may be only a fragment of its pathway.

1. 2-Acetolactate pyruvate-lyase (carboxylating)
   2 Pyruvate → CO2 + 2-Acetolactate  (cytosol)

2. CoA:apo-[acyl-carrier-protein] pantetheinephosphotransferase
   Apo-[acyl-carrier-protein] → Adenosine 3',5'-bisphosphate + Acyl-carrier protein  (cytosol)

3. ATP:pantothenate 4'-phosphotransferase
   ATP + Pantetheine → ADP + Pantetheine 4'-phosphate  (cytosol)

4. ATP:pantetheine-4'-phosphate adenylyltransferase
   ATP + Pantetheine 4'-phosphate → Pyrophosphate + Dephospho-CoA  (cytosol)

5. ATP:dephospho-CoA 3'-phosphotransferase
   ATP + Dephospho-CoA → ADP  (cytosol)

6. Dephospho-CoA nucleotidohydrolase
   H2O + Dephospho-CoA ⇌ AMP + Pantetheine 4'-phosphate  (cytosol)

7. (R)-pantetheine amidohydrolase
   H2O + Pantetheine → Pantothenate + Cysteamine  (cytosol)

8. ATP:pantothenate 4'-phosphotransferase
   ATP + Pantothenate → ADP + D-4'-Phosphopantothenate  (cytosol)

9. (R)-4'-Phosphopantothenate:L-cysteine ligase
   ATP + L-Cysteine + D-4'-Phosphopantothenate → Pyrophosphate + AMP + (R)-4'-Phosphopantothenoyl-L-cysteine  (cytosol)

10. N-[(R)-4'-Phosphopantothenoyl]-L-cysteine carboxy-lyase
   (R)-4'-Phosphopantothenoyl-L-cysteine → CO2 + Pantetheine 4'-phosphate  (cytosol)

11. ATP:pantothenate 4'-phosphotransferase
   ATP + N-((R)-Pantothenoyl)-L-cysteine → ADP + (R)-4'-Phosphopantothenoyl-L-cysteine  (cytosol)

Subsystem: Pantothenate and CoA biosynthesis